Zdhhc1 (MGI:MGI:1918046)
Organism: Mus musculus
Type: Gene Ontology causal activity model

Annotated activities:
- Zdhhc1 acts causally upstream of or within protein palmitoylation [PMID 15603741]
- Zdhhc1 has palmitoyltransferase activity [PMID 15603741]